Relations of Homo sapiens ATP2A1 in HumanCyc, through Pathway Commons
The pairs below are inferred automatically from reactions and complexes. Any citations are for those, not for the pair itself.

ATP2A1 catalyses a step that follows the step catalysed by SLC24A1; SLC8A3 [PMID 2844796, 2953725, 7702581, 7929371, 12167852, 15754088 and 1 more].
ATP2A1 catalyses a step that precedes the step catalysed by SLC24A1; SLC8A3.
ATP2A1 controls transport of the chemical calcium(2+) [PMID 2844796, 2953725, 7702581, 7929371, 12167852, 15754088 and 1 more].